TARDBP: innate immunity interactions
Curated in InnateDB. Organism: Homo sapiens.

- ADRB2 interacts with TARDBP (physical association). coimmunoprecipitation, epithelial cell, embryonic kidney cell line, PMID 23798571; affinity chromatography technology, PMID 23798571
- BMI1 interacts with TARDBP (physical association). coimmunoprecipitation, epithelial cell, prostate gland, PMID 24457600; affinity chromatography technology, PMID 24457600
- Complex of 15 interactors (physical association). anti tag coimmunoprecipitation, epithelial cell, embryonic kidney cell line, PMID 21903422
- Complex of 17 interactors (physical association). anti tag coimmunoprecipitation, epithelial cell, embryonic kidney cell line, PMID 21903422
- EED interacts with TARDBP (physical association). anti bait coimmunoprecipitation, epithelial cell, prostate gland, PMID 24457600; affinity chromatography technology, PMID 24457600